Curated chemical-gene interactions, Comparative Toxicogenomics Database
Organism: Mus musculus

The compound results in increased expression of mRNA:
- Chil3, Il1b, Il6, Nlrp3, Saa3 (PMID 37914412)

The compound results in increased expression of protein:
- Hsp90aa1 (PMID 37914412)

The compound results in decreased expression of mRNA:
- Tnf (PMID 37914412)

Effects on cell and tissue processes:
- the compound results in increased apoptotic process, in Skin (PMID 37914412)
- the compound results in increased leukocyte migration involved in inflammatory response, in Skin (PMID 37914412)
- the compound results in increased necrotic cell death, in Skin (PMID 37914412)

Compound: lewisite (MeSH C035965)
